ACOT7, acyl-CoA thioesterase 7 (Macaca mulatta)

Lipid-related gene in the LIPID MAPS Proteome Database (LMP013708). Gene ID 703288.

Alternate names: acyl-CoA thioesterase 7;
Map Location: chromosome:1